Caption: Concordance between the abundance of intermediates in the biosynthesis of Raffinose Family Oligosaccharides (RFO) and the transcripts encoding the enzymes of the pathway during the dehydration-rehydration cycle in young leaf tissues of S. stapfianus. A single longitudinal bar directly under the compound in the pathway represents the metabolite abundance heat map for each compound. The data used to generate the metabolite heat maps are reported in Oliver et al 2011. Red shading indicates a statistically significant fold increase in abundance and green shading a statistically significant fold decrease in metabolite abundance. White indicates no change in metabolite abundance. For the dehydrating samples (60% RWC to DRY) the fold change is given in relation to the hydrated control, where red shading indicates a statistically significant increase in abundance compared to the hydrated control for the dehydrating samples. For the rehydrating samples the fold change is given in relation to either the dry samples (/D) or the hydrated control (/H). The longitudinal bars directly associated with the enzyme identity in the pathway represent the transcript abundance heat map for each enzyme. Each line in the heat map constitutes a single contig annotated as encoding the associated enzyme. Red shading indicates a statistically significant the log2-fold increase in abundance and green shading a statistically significant the log2-fold decrease in abundance. Black indicates no change in transcript abundance. For the dehydrating samples (80% RWC to DRY) the log2-fold change in abundance is given in relation to the hydrated control. For the rehydrating samples log2-fold change in abundance is given in relation to either the dry samples (/DRY) or the hydrated control (/HYD)
Paper: Sporobolus stapfianus: Insights into desiccation tolerance in the resurrection grasses from linking transcriptomics to metabolomics. Abou Yobi, et al. BMC Plant Biol. 2017;17:67. PMC5371216, F7
Pathway figure: Concordance between the abundance of intermediates in the biosynthesis of Raffinose Family Oligosaccharides (RFO) and the transcripts encoding the enzymes of the pathway during the dehydration-rehydration cycle in young leaf tissues of S
